Organism: Homo sapiens
Source: CORUM
Cell line: COS cell
Purification: anti tag coimmunoprecipitation
Reference: PMID 11046156

Subunits (2):
- CREB1 (cAMP responsive element binding protein 1): Cyclic AMP-responsive element-binding protein 1
- FHL3 (four and a half LIM domains 3): Four and a half LIM domains protein 3

Complex: FHL3-CREB complex
FHL proteins differentially modulate CRE-dependent transcription in mammalian cells.
Functions: DNA binding; positive regulation of DNA-templated transcription
